A drug

Properties:
  Formula: C19H22N2O
  Exact mass: 294.1732
  Mol weight: 294.39

Efficacy:
  Vasodilator (cerebral)

Class:
  Cardiovascular agent
  DG03055  Vinca alkaloid, vasodilator

Name of this drug: Vinburnine (INN)
KEGG drug D08676
Also called: Cervoxan (TN)

Classification:
  Anatomical Therapeutic Chemical (ATC) classification > C CARDIOVASCULAR SYSTEM > C04 PERIPHERAL VASODILATORS > C04A PERIPHERAL VASODILATORS > C04AX Other peripheral vasodilators > C04AX17 Vinburnine
  Drug groups > Cardiovascular agent > DG03055  Vinca alkaloid, vasodilator

Comment:
  Vinca alkaloid
  Same as: C09149
  ATC code: C04AX17

Cross-references:
  CAS: 4880-88-0
  PubChem: 96025359
  ChEBI: 4740
  LigandBox: D08676
  NIKKAJI: J12.783C
